Pathway figure: Anti-metastatic Effects of Cationic KT2 Peptide (a Lysine/Tryptophan-rich Peptide) on Human Melanoma A375.S2 Cells
Paper: Anti-metastatic Effects of Cationic KT2 Peptide (a Lysine/Tryptophan-rich Peptide) on Human Melanoma A375.S2 Cells. PORNSUDA MARAMING, et al. In Vivo. 2021 Jan-Feb;35(1):215-227. PMC7880745, F7
Automatic matches of the figure's words to Homo sapiens gene names (unchecked): GRB2, RHOA, JUN

Caption: . The possible signalling pathway for KT2-mediated suppression of A375.S2 cell migration and invasion in vitro.
